A compound

Properties
Formula: C17H25NO2
Exact mass: 275.1885
Mol weight: 275.39

The compound described above: Lycoflexine
KEGG compound C09879

Cross-references
CAS: 52485-00-4
PubChem: 12065
ChEBI: 6593
KNApSAcK: C00001946
J-GLOBAL: J2.771.271A
